Microenvironmental Factors Modulating Tumor Lipid Metabolism: Paving the Way to Better Antitumoral Therapy
Microenvironmental Factors Modulating Tumor Lipid Metabolism: Paving the Way to Better Antitumoral Therapy. Limeng Cai, et al. Front Oncol. 2021;11:777273. PMC8649922, F1

A brief representation of altered lipid metabolism in cancer cells. Lipids are metabolized in cancer cells involving molecular process of uptake, de novo synthesis, degradation, storage and lipolysis. Aside from being structural components of membrane, lipids also function as energy sources and signaling factors coordinating various biological processes. Acetyl-CoA is the main substrate for lipid synthesis while the altered metabolism of glucose, glutamine and acetate could contribute to this metabolic pathway by providing precursors. FAs are then either break down through mitochondrial β-oxidation to produce energy, or utilized in membrane synthesis together with cholesterol. Excessive lipids are then usually stored in LDs as TG and CE, and could be mobilized for another source of lipids. LD is recognized as important cellular organelle in regulating autophagy and anti-lipotoxicity. SREBPs are pivotal transcription factors that respectively modulates the genes involved in the uptake and synthesis of fatty acid and cholesterol, and responds to the upstream signaling (i.e., PI3K/AKT/mTOR, AMPK pathway). Other pathway like PPAR and LXR signaling also play an active role in modulating lipid reprogramming.

Candidate Homo sapiens genes, from OCR of the figure and alias matching: LDLR, CD36, SIRT1, HMGCR, FASN, ACLY, TG, ACSS2
Candidate Mus musculus genes, from OCR of the figure and alias matching: Ldlr, fa, Cd36, Sirt1, Hmgcr, Scd1, Fasn, Acc, Acly, Tg, Acss2
